CACNA1H
Organism: Homo sapiens
Protein name: Voltage-dependent T-type calcium channel subunit alpha-1H

Ligands in cell-cell communication lists:
Anandamide: listed by MEBOCOST, MetaLinksDB; metabolite channel; metabolite activation; metabolite inhibition